A compound

Properties
  Formula: C13H10O4
  Exact mass: 230.0579
  Mol weight: 230.22

Reactions
  3 Malonyl-CoA + Benzoyl-CoA <=> 4 CoA + this compound + 3 CO2 (R02447, EC 2.3.1.220)

This compound is 2,4,6-Trihydroxybenzophenone.
KEGG compound C06356
Also called: Phenyl(2,4,6-trihydroxyphenyl)-methanone

Cross-references
  CAS: 3555-86-0
  PubChem: 8592
  ChEBI: 28233
  J-GLOBAL: J216.197D
